A KEGG ortholog group

Functional classification
- KEGG Orthology (KO) > Brite Hierarchies > Viral protein families > Viral proteins
- Enzymes > 2. Transferases > 2.7  Transferring phosphorus-containing groups > 2.7.7  Nucleotidyltransferases > 2.7.7.6  DNA-directed RNA polymerase
- Viral proteins > dsDNA viruses > Iridoviridae
- RNA polymerases [br01611.html] > RNA polymerases in prokaryotes and eukaryotes

Name of this ortholog: Iridoviridae putative DNA-directed RNA polymerase II subunit RPB2
KEGG ortholog K26369
Symbol: FV3-062L
EC: 2.7.7.6

Cross-references
- GO: 0003899

References
- Tan WG et al. Comparative genomic analyses of frog virus 3, type species of the genus Ranavirus (family Iridoviridae). Virology 323:70-84 (2004) doi:10.1016/j.virol.2004.02.019
